# 4-hydroxybenzoate:[acyl-carrier protein] ligase (AMP-forming)
KEGG reaction R11872

Equation:
ATP + 4-Hydroxybenzoate + Acyl-carrier protein <=> AMP + Diphosphate + 4-Hydroxybenzoyl-[acp]

Compounds:
- ATP (C00002, C10H16N5O13P3)
- Diphosphate (C00013, H4P2O7)
- AMP (C00020, C10H14N5O7P)
- 4-Hydroxybenzoate (C00156, C7H6O3)
- Acyl-carrier protein (C00229, HSR)
- 4-Hydroxybenzoyl-[acp] (C21505, C7H5O2SR)

Enzymes:
- 4-hydroxybenzoate adenylyltransferase FadD22 (EC 6.2.1.50)

Orthologs:
- 4-hydroxybenzoate adenylyltransferase (fadD22, K12424)

Comment:
- two-step reaction (see R11608+R11873)

Cross-references:
- RHEA: 54699
